# sucrose synthase
KEGG ortholog K00695
Symbol: SUS
EC: 2.4.1.13

[Reactions catalysed]
- UDP-glucose + D-Fructose <=> UDP + Sucrose (R00806)

[Pathways]
- Starch and sucrose metabolism (map00500)
- Metabolic pathways (map01100)
- Biosynthesis of secondary metabolites (map01110)

[Functional classification]
- KEGG Orthology (KO) > Brite Hierarchies > Protein families: metabolism > Glycosyltransferases
- Enzymes > 2. Transferases > 2.4  Glycosyltransferases > 2.4.1  Hexosyltransferases > 2.4.1.13  sucrose synthase
- Glycosyltransferases > Others > Other glycosyltransferases

[Genes in model organisms]
- Arabidopsis thaliana (thale cress): SUS6, SUS4, SUS3, SUS1, SUS5, SUS2
- Oryza sativa japonica (Japanese rice): OsSUS6, OsJ_10783, OsJ_11182, OsSUS7, OsSUS5, OsSUS2, OsJ_25133

[Cross-references]
- GO: 0016157
- CAZy: GT4

[References]
- Martin T et al. Expression of an Arabidopsis sucrose synthase gene indicates a role in metabolization of sucrose both during phloem loading and in sink organs. Plant J 4:367-77 (1993) PMID:8220487
- Bieniawska Z et al. Analysis of the sucrose synthase gene family in Arabidopsis. Plant J 49:810-28 (2007) doi:10.1111/j.1365-313X.2006.03011.x
